A KEGG ortholog group

Functional classification:
* KEGG Orthology (KO) > Brite Hierarchies > Protein families: genetic information processing > Transcription factors
* KEGG Orthology (KO) > Brite Hierarchies > Protein families: signaling and cellular processes > Nuclear receptors
* Transcription factors > Eukaryotic type > Zinc finger > Cys4 Knirps/DAX1-like
* Nuclear receptors > 0. Knirps / DAX like > 0A. Knirps like receptor

Name of this ortholog: nuclear receptor subfamily 0 group A
KEGG ortholog K08706
Symbol: NR0AN, kni

Genes in model organisms:
* Drosophila melanogaster (fruit fly): kni, knrl, eg
* Caenorhabditis elegans (nematode): odr-7

References:
* Rothe M et al. Three hormone receptor-like Drosophila genes encode an identical DNA-binding finger. EMBO J 8:3087-94 (1989) PMID:2555153
